Kinetic measurements of one enzymatic reaction
Homo sapiens: vitamin D3 24-hydroxylase (EC 1.14.15.16), CYP24A1 (Q07973). Source: Metabolism of A-ring diastereomers of 1alpha,25-dihydroxyvitamin D3 by CYP24A1 (PMID 15358094).
  forward direction; rate law Michaelis-Menten; recombinant; pH 7.4; concentration(unknown compound) 1e-08 to 3e-08 M, concentration(3-epi-1-alpha, 25-Dihydroxyvitamin D3) 0 to 1e-06 M, concentration(NADPH) 0.001 M, Vmax 0.009 ± 0.001667 mol s^-1 mol^-1, Km(3-epi-1-alpha, 25-Dihydroxyvitamin D3) 1.5e-07 ± 3e-08 M

Reaction: H+ + NADPH + O2 + 3-epi-1-alpha, 25-Dihydroxyvitamin D3 <-> H2O + NADP+ + 3-epi-Trihydroxyvitamin D3 (SABIO-RK)